IMP biosynthesis via de novo pathway in Pyrococcus horikoshii (strain ATCC 700860 / DSM 12428 / JCM 9974 / NBRC 100139 / OT-3)

Class: Purine metabolism

Sub-pathway: N(1)-(5-phospho-D-ribosyl)glycinamide from 5-phospho-alpha-D-ribose 1-diphosphate
Step 1 of 2: Amidophosphoribosyltransferase, gene purF (PH0240), UniProt O57979, EC 2.4.2.14
  5-phospho-beta-D-ribosylamine + L-glutamate + diphosphate = 5-phospho-alpha-D-ribose 1-diphosphate + L-glutamine + H2O [RHEA:14905]
  Cofactors: Mg(2+), [4Fe-4S] cluster
  Evidence for the pathway: by sequence model
Step 2 of 2: Phosphoribosylamine--glycine ligase, gene purD (PH0323), UniProt O58061, EC 6.3.4.13
  5-phospho-beta-D-ribosylamine + glycine + ATP = N(1)-(5-phospho-beta-D-ribosyl)glycinamide + ADP + phosphate + H(+) [RHEA:17453]
  Cofactors: Mg(2+), Mn(2+)
  Evidence for the pathway: by sequence model

Sub-pathway: N(2)-formyl-N(1)-(5-phospho-D-ribosyl)glycinamide from N(1)-(5-phospho-D-ribosyl)glycinamide (formate route)
Step 1 of 1: Formate-dependent phosphoribosylglycinamide formyltransferase, gene purT (PH0318), UniProt O58056, EC 6.3.1.21
  N(1)-(5-phospho-beta-D-ribosyl)glycinamide + formate + ATP => N(2)-formyl-N(1)-(5-phospho-beta-D-ribosyl)glycinamide + ADP + phosphate + H(+) [RHEA:24829]
  Evidence for the pathway: by sequence model

Sub-pathway: 5-amino-1-(5-phospho-D-ribosyl)imidazole from N(2)-formyl-N(1)-(5-phospho-D-ribosyl)glycinamide
Step 1 of 2: Phosphoribosylformylglycinamidine synthase subunit PurL, gene purL (PH1953), UniProt O59621, EC 6.3.5.3
  N(2)-formyl-N(1)-(5-phospho-beta-D-ribosyl)glycinamide + L-glutamine + ATP + H2O = 2-formamido-N(1)-(5-O-phospho-beta-D-ribosyl)acetamidine + L-glutamate + ADP + phosphate + H(+) [RHEA:17129]
  Location: Cytoplasm
  Function: Part of the phosphoribosylformylglycinamidine synthase complex involved in the purines biosynthetic pathway. Catalyzes the ATP-dependent conversion of formylglycinamide ribonucleotide (FGAR) and glutamine to yield formylglycinamidine ribonucleotide (FGAM) and glutamate. The FGAM synthase complex is composed of three subunits. PurQ produces an ammonia molecule by converting glutamine to glutamate. PurL transfers the ammonia molecule to FGAR to form FGAM in an ATP-dependent manner. PurS interacts with PurQ and PurL and is thought to assist in the transfer of the ammonia molecule from PurQ to PurL.
  Evidence for the pathway: by sequence model
Step 1 of 2: Phosphoribosylformylglycinamidine synthase subunit PurQ, gene purQ (PH1955), UniProt O59619, EC 6.3.5.3, 3.5.1.2
  N(2)-formyl-N(1)-(5-phospho-beta-D-ribosyl)glycinamide + L-glutamine + ATP + H2O = 2-formamido-N(1)-(5-O-phospho-beta-D-ribosyl)acetamidine + L-glutamate + ADP + phosphate + H(+) [RHEA:17129]
  L-glutamine + H2O = L-glutamate + NH4(+) [RHEA:15889]
  Location: Cytoplasm
  Evidence for the pathway: by sequence model
Step 2 of 2: Phosphoribosylformylglycinamidine cyclo-ligase, gene purM (PH0316), UniProt O58054, EC 6.3.3.1
  2-formamido-N(1)-(5-O-phospho-beta-D-ribosyl)acetamidine + ATP = 5-amino-1-(5-phospho-beta-D-ribosyl)imidazole + ADP + phosphate + H(+) [RHEA:23032]
  Location: Cytoplasm
  Evidence for the pathway: by sequence model

Sub-pathway: 5-amino-1-(5-phospho-D-ribosyl)imidazole-4-carboxylate from 5-amino-1-(5-phospho-D-ribosyl)imidazole (N5-CAIR route)
Step 2 of 2: N5-carboxyaminoimidazole ribonucleotide mutase, gene purE (PH0320), UniProt O58058, EC 5.4.99.18
  5-carboxyamino-1-(5-phospho-D-ribosyl)imidazole + H(+) = 5-amino-1-(5-phospho-D-ribosyl)imidazole-4-carboxylate [RHEA:13193]
  Evidence for the pathway: by sequence model

Sub-pathway: 5-amino-1-(5-phospho-D-ribosyl)imidazole-4-carboxamide from 5-amino-1-(5-phospho-D-ribosyl)imidazole-4-carboxylate
Step 1 of 2: Phosphoribosylaminoimidazole-succinocarboxamide synthase, gene purC (PH0239), UniProt O57978, EC 6.3.2.6
  5-amino-1-(5-phospho-D-ribosyl)imidazole-4-carboxylate + L-aspartate + ATP = (2S)-2-[5-amino-1-(5-phospho-beta-D-ribosyl)imidazole-4-carboxamido]succinate + ADP + phosphate + 2 H(+) [RHEA:22628]
Step 2 of 2: Adenylosuccinate lyase, gene purB (PH0852), UniProt O58582, EC 4.3.2.2
  N(6)-(1,2-dicarboxyethyl)-AMP => fumarate + AMP [RHEA:16853]
  (2S)-2-[5-amino-1-(5-phospho-beta-D-ribosyl)imidazole-4-carboxamido]succinate => 5-amino-1-(5-phospho-beta-D-ribosyl)imidazole-4-carboxamide + fumarate [RHEA:23920]

Sub-pathway: 5-formamido-1-(5-phospho-D-ribosyl)imidazole-4-carboxamide from 5-amino-1-(5-phospho-D-ribosyl)imidazole-4-carboxamide (formate route)
Step 1 of 1: 5-formaminoimidazole-4-carboxamide-1-(beta)-D-ribofuranosyl 5'-monophosphate synthetase, gene purP (PH1348), UniProt O59073, EC 6.3.4.23
  5-amino-1-(5-phospho-beta-D-ribosyl)imidazole-4-carboxamide + formate + ATP = 5-formamido-1-(5-phospho-D-ribosyl)imidazole-4-carboxamide + ADP + phosphate [RHEA:24836]
  Cofactors: Mg(2+), Mn(2+)
  Evidence for the pathway: by sequence model
